Ccnd1 (MGI:MGI:88313)
Organism: Mus musculus
Type: Gene Ontology causal activity model

Annotated activities:
- Ccnd1 has cyclin-dependent protein serine/threonine kinase regulator activity [direct assay: PMID 12502791]
- Ccnd1 has kinase activity [direct assay: PMID 12124778]
- Ccnd1 acts causally upstream of or within protein phosphorylation [direct assay: PMID 12588994]
- Ccnd1 acts causally upstream of or within mammary gland epithelial cell proliferation (occurs in mammary gland alveolus; acts on population of epithelial cell) [genetic interaction: PMID 11747812]
- Ccnd1 acts causally upstream of or within liver regeneration [direct assay: PMID 23740243]
- Ccnd1 acts causally upstream of or within lactation [genetic interaction: PMID 11747812]
- Ccnd1 acts causally upstream of or within re-entry into mitotic cell cycle [direct assay: PMID 12502791]
- Ccnd1 acts causally upstream of or within neuron differentiation [mutant phenotype: PMID 26876175]
- Ccnd1 acts causally upstream of or within cell population proliferation [mutant phenotype: PMID 26876175]
- Ccnd1 acts causally upstream of or within mammary gland alveolus development (results in development of mammary gland alveolus) [mutant phenotype: PMID 10419681]
- Ccnd1 acts causally upstream of or within regulation of G1/S transition of mitotic cell cycle [genetic interaction: PMID 21411630]
- Ccnd1 acts causally upstream of or within Wnt signaling pathway [direct assay: PMID 19056892]
- Ccnd1 acts causally upstream of or within obsolete cellular response to organic substance (occurs in mammary gland epithelial cell) [direct assay: PMID 18604197]
- Ccnd1 acts causally upstream of or within negative regulation of neuron apoptotic process [mutant phenotype: PMID 26876175]
- Ccnd1 acts causally upstream of or within endoplasmic reticulum unfolded protein response [direct assay: PMID 16176978]
- Ccnd1 acts causally upstream of or within G1/S transition of mitotic cell cycle [direct assay: PMID 16176978]
- Ccnd1 acts causally upstream of or within regulation of cell cycle [direct assay: PMID 11809706]
- Ccnd1 acts causally upstream of or within fat cell differentiation [direct assay: PMID 12502791]
- Ccnd1 acts causally upstream of or within positive regulation of mammary gland epithelial cell proliferation [genetic interaction: PMID 20075866]
- Ccnd1 has protein binding; input Irf8 [physical interaction: PMID 25331958]
- Ccnd1 has protein binding; input Hspa8 [physical interaction: PMID 12588994]
- Ccnd1 has protein binding; input E2f3 [physical interaction: PMID 11980909]
- Ccnd1 has protein binding; input Tjp3 [physical interaction: PMID 21411630]
- Ccnd1 has protein binding; input Cdkn1a [physical interaction: PMID 12588994]
- Ccnd1 has protein kinase activity [direct assay: PMID 12588994]
Other statements:
- Ccnd1 (located in bicellular tight junction (part of crypt of lieberkuhn; part of intestinal crypt stem cell)) [direct assay: PMID 21411630]
- Ccnd1 (located in cytoplasm) [direct assay: PMID 19531352]
- Ccnd1 (located in nucleus (part of intestine)) [direct assay: PMID 8988060]
- Ccnd1 (located in nucleus) [direct assay: PMID 16489008]
- Ccnd1 (part of cyclin-dependent protein kinase holoenzyme complex) [physical interaction: PMID 12970760]